MNXR96125: AMPATP transporter peroxisomal

Reaction: PMF [side 1] + ATP [side 2] + AMP [side 1] = PMF [side 2] + ATP [side 1] + AMP [side 2]
Mass and charge balanced. Transport between compartments.

The same reaction in each source database:
- BiGG ATP2tp_H (AMPATP transporter peroxisomal): AMP C10H12N5O7P [cytosol] + H+ [cytosol] + ATP C10H12N5O13P3 [peroxisome] = ATP C10H12N5O13P3 [cytosol] + AMP C10H12N5O7P [peroxisome] + H+ [peroxisome]
- ModelSEED rxn09864 (AMP/ATP transporter, peroxisomal; AMP/ATP transporter; ATP2tp_H): ATP [inside] + AMP [outside] + H+ [outside] = ATP [outside] + AMP [inside] + H+ [inside]
